Organism: Shewanella baltica (strain OS185)

Member: Thymidylate synthase, gene thyA (Shew185_1232), UniProt A6WKP4, EC 2.1.1.45
  dUMP + (6R)-5,10-methylene-5,6,7,8-tetrahydrofolate = 7,8-dihydrofolate + dTMP [RHEA:12104]
  Location: Cytoplasm
  Evidence for the pathway: by sequence model

Pathway: dTTP biosynthesis (pyrimidine metabolism) in Shewanella baltica (strain OS185).
